MNXR153288: cycloeucalenol lyase (cyclopropane-decyclizing)

Reaction: cycloeucalenol (MNXM3001) = obtusifoliol (MNXM732526)
Mass and charge balanced.
Compounds:
- cycloeucalenol (MNXM3001; chebi:16653), C30H50O, charge 0, SMILES C=C(CC[C@@H](C)[C@H]1CC[C@@]2(C)[C@@H]3CC[C@H]4[C@H](C)[C@@H](O)CC[C@@]45C[C@@]35CC[C@]12C)C(C)C
- obtusifoliol (MNXM732526; chebi:17791), C30H50O, charge 0, SMILES C=C(CC[C@@H](C)[C@H]1CC[C@@]2(C)C3=C(CC[C@]12C)[C@@]1(C)CC[C@H](O)[C@@H](C)[C@@H]1CC3)C(C)C
EC numbers: 5.5.1.9 (cycloeucalenol cycloisomerase)

The same reaction in each source database:
- KEGG R03775 (cycloeucalenol lyase (cyclopropane-decyclizing)): Cycloeucalenol <=> Obtusifoliol
- MetaCyc CYCLOEUCALENOL-CYCLOISOMERASE-RXN: cycloeucalenol => obtusifoliol
- Rhea 22800: cycloeucalenol = obtusifoliol
- ModelSEED rxn02677 (Cycloeucalenol lyase (cyclopropane-decyclizing); R03775; cycloeucalenol cycloisomerase; cycloeucalenol lyase (cyclopropane-decyclizing); cycloeucalenol-obtusifoliol isomerase): Cycloeucalenol = Obtusifoliol
